Relations between molecules in a Homo sapiens pathway from PANTHER (part 1 of 3).
These relations were computed from reaction records, so a cited paper may support only one of the underlying steps.

- 1-phosphatidyl-1D-myo-inositol 4,5-bisphosphate affects ARPC1A, ARPC1B, ARPC2, ARPC3, ARPC5, ARPC5L, VASP, VCL.
- ARAF changes the state of MAP2K1 [PMID 7565670, 7565795, 7731720, 7731726, 7929275, 7935411 and 144 more]; MAP2K2 [PMID 7565670, 7565795, 7731720, 7929275, 7935411, 8051079 and 39 more]; MAP2K3, MAP2K4.
- Each of ARFGAP1, ASAP1 changes the state of ARF1 [PMID 11301005]; ARF6, ARL1.
- ARHGAP10 changes the state of RHOA [PMID 7479768, 7673236, 8021274, 8537347, 8649427, 9305890 and 62 more]; RHOB, RHOC, RND1, RND2, RND3.
- ARHGAP26 changes the state of RHOA [PMID 7479768, 7673236, 8021274, 8537347, 8649427, 9305890 and 63 more]; RHOB [PMID 11207612, 16776779, 17932950, 25673874, 27481945, 31871319]; RHOC [PMID 7721814, 11207612, 15107133, 16112081, 16776779, 16777452 and 13 more]; RND1, RND2, RND3.
- BCAR1 changes the state of DNAJC27, RAC2, RAP1A, RAP2A, RAP2B, RAP2C; RAC1 [PMID 7479768, 7627555, 7721814, 7753201, 7980444, 8276860 and 203 more]; RAP1B [PMID 17568820, 18319399].
- BRAF changes the state of MAP2K1 [PMID 1330321, 7565670, 7565795, 7706312, 7731720, 7731726 and 191 more]; MAP2K2 [PMID 7565670, 7565795, 7706312, 7731720, 7760801, 7760835 and 136 more]; MAP2K3 [PMID 7592586, 11175814, 11238375, 11304531, 11309380, 12213961 and 4 more]; MAP2K4.
- Each of CAV1, COL10A1, COL11A1, COL11A2, COL12A1, COL13A1, COL14A1, COL15A1, COL16A1, COL17A1, COL1A1, COL1A2, COL20A1, COL27A1, COL2A1, COL3A1, COL4A1, COL4A2, COL4A3, COL4A4, COL4A5, COL4A6, COL5A1, COL5A2, COL5A3, COL6A1, COL6A2, COL6A3, COL8A1, COL8A2, COL9A1, COL9A2, COL9A3, DMBT1, ITGA1, ITGA10, ITGA11, ITGA2, ITGA2B, ITGA3, ITGA4, ITGA5, ITGA6, ITGA7, ITGA8, ITGA9, ITGAD, ITGAE, ITGAL, ITGAM, ITGAV, ITGAX, ITGB1, ITGB2, ITGB4, ITGB5, ITGB6, ITGB7, ITGB8, ITGBL1, LAMA1, LAMA2, LAMA3, LAMA4, LAMA5, LAMB1, LAMB2, LAMB3, LAMB4, LAMC1, LAMC3, NTN4 changes the state of FYN.
- CRK changes the state of DNAJC27, RAC2, RAP2A, RAP2B, RAP2C; RAC1 [PMID 7479768, 7627555, 7721814, 7753201, 8643598, 8810315 and 157 more]; RAP1A, RAP1B [PMID 10753869, 10976102, 11278445, 11466412, 12006644, 12475948 and 9 more].
- CRKL changes the state of DNAJC27, RAC2, RAP2A, RAP2B, RAP2C; RAC1 [PMID 7479768, 7721814, 7753201, 8643598, 8810315, 8990121 and 109 more]; RAP1A [PMID 9560161, 10657627, 10753869, 11124936, 11278445, 11466412 and 9 more]; RAP1B [PMID 10657627, 10753869, 11278445, 11466412, 12006644, 12585966 and 7 more].
- CSK changes the state of SRC [PMID 1383688, 1696179, 2136766, 2415973, 7477410, 7578094 and 404 more].
- Each of DNAJC27, RAP2A, RAP2B, RAP2C changes the state of BRAF.
- DOCK1 changes the state of RAC1 [PMID 7479768, 7627555, 7721814, 7753201, 7980444, 8276860 and 206 more]; RAC2 [PMID 7479768, 10847683, 11114738, 11704860, 11919634, 14675773 and 16 more].
- ELMO1 changes the state of RAC1 [PMID 7479768, 7627555, 7721814, 7753201, 7980444, 8276860 and 200 more]; RAC2 [PMID 18662984].
- ELMO2 changes the state of RAC1 [PMID 7479768, 7721814, 7753201, 8643598, 8810315, 8990121 and 109 more]; RAC2.
- FN1 changes the state of FYN [PMID 1374684, 1381348, 2466336, 2833705, 7543144, 7624799 and 117 more].
- FYN changes the state of SHC1 [PMID 1374684, 1381348, 1708307, 2466336, 2833705, 7543144 and 141 more].
- HRAS changes the state of ARAF [PMID 7758431, 11399424, 12461567, 15220003, 15221855, 15541651 and 5 more]; BRAF [PMID 1386920, 7758431, 8073291, 8601312, 9560161, 11278445 and 39 more]; RAF1 [PMID 1386920, 1639773, 1708096, 1990291, 1996324, 7758431 and 49 more].
- MAP2K2 changes the state of MAP2K1, MAP3K2, MAP3K3, MAP3K4, MAP3K5, MAPK6; MAPK10 [PMID 11094261, 11460167, 12217523, 12461567, 12620219, 14665666 and 2 more]; MAPK13 [PMID 11460167, 12217523, 12620219, 14665666]; MAPK3 [PMID 1330321, 1381507, 1835084, 3287375, 7535768, 7559390 and 1099 more].
- MAP2K3 changes the state of MAP2K1, MAP3K2, MAP3K3, MAP3K4, MAP3K5, MAPK3, MAPK6; MAPK10 [PMID 11460167, 12217523, 12620219, 14665666]; MAPK13 [PMID 9790884, 10066767, 10201954, 11460167, 12217523, 12620219 and 23 more].
- MAP2K4 changes the state of MAP2K1, MAP3K2, MAP3K3, MAP3K4, MAP3K5, MAPK3, MAPK6; MAPK10 [PMID 8878481, 9162092, 9362518, 10318845, 10748139, 11062067 and 69 more]; MAPK13 [PMID 11460167, 12217523, 12620219, 14665666].
- NRAS changes the state of ARAF [PMID 7758431, 11399424, 12461567, 15220003, 15221855, 15541651 and 5 more]; BRAF [PMID 1386920, 7758431, 8073291, 8601312, 9560161, 11278445 and 39 more]; RAF1 [PMID 1386920, 1639773, 1708096, 1990291, 1996324, 7758431 and 45 more].
- PTK2 changes the state of ARFGAP1, ARHGAP10, ARHGAP26, ASAP1, PIK3CB; BCAR1 [PMID 8621540, 11604500, 12585966, 12601080, 12640026, 15247284 and 30 more]; HRAS [PMID 1371879, 1377053, 1569084, 1721591, 1898771, 7513258 and 106 more]; NRAS [PMID 1371879, 1377053, 1569084, 1721591, 1898771, 7637786 and 95 more]; PIK3CA, PIK3R1 [PMID 7983066, 8824286, 8903320, 8939916, 9234699, 10212207 and 12 more]; PXN [PMID 7493940, 7510708, 7527052, 7561682, 7615549, 7963537 and 100 more]; RRAS [PMID 7997267, 9032297, 9148935, 12890755].
- PTK2B changes the state of ARFGAP1, ARHGAP10, ARHGAP26, ASAP1, HRAS, NRAS, RRAS.
- PXN changes the state of SRC.
- RAC1 changes the state of MAPK10 [PMID 8878481, 9362518, 10318845, 10748139, 11279271, 11389443 and 19 more]; MAPK8 [PMID 7600581, 7600582, 7652575, 8805275, 8878481, 8910292 and 50 more]; MAPK9 [PMID 8878481, 9362518, 10318845, 10748139, 11279271, 11389443 and 20 more].
- RAC2 changes the state of MAPK10, MAPK8, MAPK9.
- RAF1 changes the state of MAP2K1 [PMID 1330321, 7565670, 7565795, 7706312, 7731720, 7731726 and 200 more]; MAP2K2 [PMID 7565670, 7565795, 7706312, 7731720, 7760801, 7760835 and 78 more]; MAP2K3, MAP2K4.
- RAP1A changes the state of BRAF [PMID 1386920, 9247123, 9560161, 10976102, 11278445, 11752597 and 6 more].
- RAP1B changes the state of BRAF [PMID 1386920, 9247123, 9560161, 10976102, 11278445, 11752597 and 5 more].
- RAPGEF1 changes the state of DNAJC27, RAP2A, RAP2B, RAP2C; RAP1A [PMID 9560161, 10657627, 10753869, 10976102, 11114738, 11124936 and 21 more]; RAP1B [PMID 10657627, 10753869, 10976102, 11114738, 11278445, 11466412 and 19 more].
- RRAS changes the state of ARAF, BRAF; RAF1 [PMID 7925272, 7997267, 9032297, 9148935, 9447970, 10327068 and 2 more].
- SHC1 changes the state of HRAS [PMID 1371879, 1377053, 1379346, 1460037, 1532814, 1549362 and 245 more]; NRAS [PMID 1371879, 1377053, 1460037, 1532814, 1569084, 1604323 and 131 more]; RRAS.
- SOS1 changes the state of HRAS [PMID 1371879, 1377053, 1379346, 1460037, 1532814, 1549362 and 261 more]; NRAS [PMID 1371879, 1377053, 1460037, 1532814, 1569084, 1604323 and 150 more]; RRAS [PMID 7997267, 9032297, 9148935, 12890755].
- SOS2 changes the state of HRAS [PMID 7513258, 7629138, 7731718, 8387483, 8479541, 8490966 and 25 more]; NRAS [PMID 10446041, 11399424, 12461567, 15082862, 15110798, 15179030 and 10 more]; RRAS.
- SRC changes the state of PTK2 [PMID 7529876, 7597091, 8051157, 8824286, 9388267, 9706149 and 352 more].
- FYN controls phosphorylation of SHC1 [PMID 9741627, 10446041, 15179030].
- PTK2 controls phosphorylation of BCAR1 [PMID 12601080, 15316024, 15817476, 17016520, 17389395, 20007894 and 23 more]; PIK3C2A, PIK3C2B, PIK3C3, PIK3CA, PIK3CB, PIK3CD, PIK3CG, PIK3R1, PIK3R3; PIK3R2 [PMID 15951569, 16946300, 17016520, 17360941, 17389395, 17646646 and 39 more]; PXN [PMID 7493940, 7510708, 7527052, 7561682, 7963537, 10807867 and 98 more].
- PTK2B controls phosphorylation of BCAR1, PIK3C2A, PIK3C2B, PIK3C3, PIK3CA, PIK3CB, PIK3CD, PIK3CG, PIK3R1, PIK3R2, PIK3R3; PXN [PMID 7510708, 7527052, 7561682, 10807867, 16199135, 16945503].
- Each of PTPN12, PXN controls phosphorylation of BCAR1.
- SRC controls phosphorylation of PTK2B [PMID 10713673, 10867021, 12023386, 12231407, 12368297, 12486027 and 36 more]; PTK2 [PMID 7529876, 7597091, 8051157, 8824286, 9748249, 10446041 and 336 more].
- Found in complexes with one another: ACTB, ACTN1, COL10A1, DMBT1, FLNA, FN1, ILK, ITGA8, ITGB1, LAMA1, LIMS1, PARVA, PTK2, PXN, TLN1, VCL [PMID 7559467, 10684262, 11113628, 11278329, 12297042, 12902636 and 8 more].
- Found in complexes with one another: ACTBL2, ACTN2, COL11A1, FLNB, FN1, ILK, ITGA1, ITGA8, ITGB2, LAMA2, LIMS2, PARVB, PTK2B, PXN, TLN1, VCL [PMID 11683411, 15897874, 20717960].
- Found in complexes with one another: ACTG1, ACTN4, COL11A2, FLNA, FN1, ILK, ITGA10, ITGA8, ITGB4, LAMA3, LIMS1, PARVA, PTK2, PXN, TLN1, VCL [PMID 11707406].
- Found in complexes with one another: ACTB, ACTN1, COL12A1, FLNA, FN1, ILK, ITGA11, ITGA8, ITGB5, LAMA4, LIMS1, PARVA, PTK2, PXN, TLN1, VCL [PMID 11278329, 12844492].
- Found in complexes with one another: ACTB, ACTN1, COL13A1, FLNA, FN1, ILK, ITGA2, ITGA8, ITGB6, LAMA5, LIMS1, PARVA, PTK2, PXN, TLN1, VCL [PMID 12917446].
- Found in complexes with one another: ACTB, ACTN1, COL14A1, FLNA, FN1, ILK, ITGA2B, ITGA8, ITGB7, LAMB1, LIMS1, PARVA, PTK2, PXN, TLN1, VCL [PMID 8663236, 9169439, 10684262].
- Found in complexes with one another: ACTB, ACTN1, COL15A1, FLNA, FN1, ILK, ITGA3, ITGA8, ITGB8, LAMB2, LIMS1, PARVA, PTK2, PXN, TLN1, VCL.
- Found in complexes with one another: ACTB, ACTN1, COL16A1, FLNA, FN1, ILK, ITGA4, ITGA8, ITGBL1, LAMB3, LIMS1, PARVA, PTK2, PXN, TLN1, VCL [PMID 15793570].
- Found in complexes with one another: ACTB, ACTN1, COL17A1, FLNA, FN1, ILK, ITGA5, ITGA8, ITGB1, LAMB4, LIMS1, PARVA, PTK2, PXN, TLN1, VCL [PMID 3546305, 9914169, 10684262, 12297042, 12682293, 12902636 and 3 more].
- Found in complexes with one another: ACTB, ACTN1, COL1A1, FLNA, FN1, ILK, ITGA6, ITGA8, ITGB1, LAMC1, LIMS1, PARVA, PTK2, PXN, TLN1, VCL [PMID 2649503, 10464311, 10671376, 11884516, 12297042, 12826661 and 2 more].
- Found in complexes with one another: ACTB, ACTN1, COL1A2, FLNA, FN1, ILK, ITGA7, ITGA8, ITGB1, LAMC3, LIMS1, PARVA, PTK2, PXN, TLN1, VCL [PMID 10459022, 11884516, 12297042, 12941630, 14681455, 19693543].
- Found in complexes with one another: ACTB, ACTN1, COL20A1, FLNA, FN1, ILK, ITGA8, ITGA9, ITGB1, LIMS1, NTN4, PARVA, PTK2, PXN, TLN1, VCL [PMID 8798654, 9565552, 10209034, 10944520, 11882657, 12297042 and 5 more].
- Found in complexes with one another: ACTB, ACTN1, COL27A1, FLNA, FN1, ILK, ITGA8, ITGAD, ITGB1, LAMA1, LIMS1, PARVA, PTK2, PXN, TLN1, VCL.
- Found in complexes with one another: ACTB, ACTN1, COL2A1, FLNA, FN1, ILK, ITGA8, ITGAE, ITGB1, LAMA1, LIMS1, PARVA, PTK2, PXN, TLN1, VCL.
- Found in complexes with one another: ACTB, ACTN1, COL3A1, FLNA, FN1, ILK, ITGA8, ITGAL, ITGB1, LAMA1, LIMS1, PARVA, PTK2, PXN, TLN1, VCL.
- Found in complexes with one another: ACTB, ACTN1, COL4A1, FLNA, FN1, ILK, ITGA8, ITGAM, ITGB1, LAMA1, LIMS1, PARVA, PTK2, PXN, TLN1, VCL.
- Found in complexes with one another: ACTB, ACTN1, COL4A2, FLNA, FN1, ILK, ITGA8, ITGAV, ITGB1, LAMA1, LIMS1, PARVA, PTK2, PXN, TLN1, VCL [PMID 2138612, 7532190, 11683411, 12297042, 14681455, 19693543].
- Found in complexes with one another: ACTB, ACTN1, COL4A3, FLNA, FN1, ILK, ITGA8, ITGAX, ITGB1, LAMA1, LIMS1, PARVA, PTK2, PXN, TLN1, VCL.
- Found in complexes with one another: ACTB, ACTN1, COL4A4, DMBT1, FLNA, FN1, ILK, ITGA8, ITGB1, LAMA1, LIMS1, PARVA, PTK2, PXN, TLN1, VCL.
- Found in complexes with one another: ACTB, ACTN1, COL4A5, DMBT1, FLNA, FN1, ILK, ITGA8, ITGB1, LAMA1, LIMS1, PARVA, PTK2, PXN, TLN1, VCL.
- Found in complexes with one another: ACTB, ACTN1, COL4A6, DMBT1, FLNA, FN1, ILK, ITGA8, ITGB1, LAMA1, LIMS1, PARVA, PTK2, PXN, TLN1, VCL.
- Found in complexes with one another: ACTB, ACTN1, COL5A1, DMBT1, FLNA, FN1, ILK, ITGA8, ITGB1, LAMA1, LIMS1, PARVA, PTK2, PXN, TLN1, VCL.
- Found in complexes with one another: ACTB, ACTN1, COL5A2, DMBT1, FLNA, FN1, ILK, ITGA8, ITGB1, LAMA1, LIMS1, PARVA, PTK2, PXN, TLN1, VCL.
- Found in complexes with one another: ACTB, ACTN1, COL5A3, DMBT1, FLNA, FN1, ILK, ITGA8, ITGB1, LAMA1, LIMS1, PARVA, PTK2, PXN, TLN1, VCL.
- Found in complexes with one another: ACTB, ACTN1, COL6A1, DMBT1, FLNA, FN1, ILK, ITGA8, ITGB1, LAMA1, LIMS1, PARVA, PTK2, PXN, TLN1, VCL.
- Found in complexes with one another: ACTB, ACTN1, COL6A2, DMBT1, FLNA, FN1, ILK, ITGA8, ITGB1, LAMA1, LIMS1, PARVA, PTK2, PXN, TLN1, VCL.
- Found in complexes with one another: ACTB, ACTN1, COL6A3, DMBT1, FLNA, FN1, ILK, ITGA8, ITGB1, LAMA1, LIMS1, PARVA, PTK2, PXN, TLN1, VCL [PMID 8387021].
- Found in complexes with one another: ACTB, ACTN1, COL8A1, DMBT1, FLNA, FN1, ILK, ITGA8, ITGB1, LAMA1, LIMS1, PARVA, PTK2, PXN, TLN1, VCL.
- Found in complexes with one another: ACTB, ACTN1, COL8A2, DMBT1, FLNA, FN1, ILK, ITGA8, ITGB1, LAMA1, LIMS1, PARVA, PTK2, PXN, TLN1, VCL.
- Found in complexes with one another: ACTB, ACTN1, COL9A1, DMBT1, FLNA, FN1, ILK, ITGA8, ITGB1, LAMA1, LIMS1, PARVA, PTK2, PXN, TLN1, VCL.
- Found in complexes with one another: ACTB, ACTN1, COL9A2, DMBT1, FLNA, FN1, ILK, ITGA8, ITGB1, LAMA1, LIMS1, PARVA, PTK2, PXN, TLN1, VCL.
- Found in complexes with one another: ACTB, ACTN1, COL9A3, DMBT1, FLNA, FN1, ILK, ITGA8, ITGB1, LAMA1, LIMS1, PARVA, PTK2, PXN, TLN1, VCL.
- Found in complexes with one another: ARPC1A, VCL.
- Found in complexes with one another: ARPC1B, VCL.
- Found in complexes with one another: ARPC2, VCL.
- Found in complexes with one another: ARPC3, VCL.
- Found in complexes with one another: ARPC5, VCL.
- Found in complexes with one another: ARPC5L, VCL.
- Found in complexes with one another: VASP, VCL.
- Found in complexes with one another: CRK, PXN.
- Found in complexes with one another: CRKL, PXN.
- Found in complexes with one another: CSK, PXN.
- Found in complexes with one another: PTPN12, PXN.
- Found in complexes with one another: CAV1, COL10A1, DMBT1, FN1, FYN, ITGA8, ITGB1, LAMA1 [PMID 12917446].
- Found in complexes with one another: ACTBL2, ACTN2, COL11A1, FLNB, ITGA1, ITGB2, LAMA2, LIMS2, PARVB, PTK2.
- Found in complexes with one another: PTK2, SOS1.
- Found in complexes with one another: PTK2, SOS2.
- Found in complexes with one another: ACTB, ACTN1, COL10A1, DMBT1, FLNA, ITGB1, LAMA1, LIMS1, PARVA, PTK2B.
- Found in complexes with one another: ACTG1, ACTN4, COL11A2, FLNB, ITGA10, ITGB4, LAMA3, LIMS1, PARVA, PTK2B.
- Found in complexes with one another: ACTB, ACTN1, COL12A1, FLNB, ITGA11, ITGB5, LAMA4, LIMS2, PARVA, PTK2B [PMID 20717960].
- Found in complexes with one another: ACTB, ACTN1, COL13A1, FLNB, ITGA2, ITGB6, LAMA5, LIMS2, PARVB, PTK2B [PMID 15159419].
- Found in complexes with one another: ACTBL2, ACTN1, COL14A1, FLNB, ITGA2B, ITGB7, LAMB1, LIMS2, PARVB, PTK2B.
- Found in complexes with one another: ACTBL2, ACTN2, COL15A1, FLNB, ITGA3, ITGB8, LAMB2, LIMS2, PARVB, PTK2B.
- Found in complexes with one another: ACTBL2, ACTN2, COL16A1, FLNB, ITGA4, ITGBL1, LAMB3, LIMS2, PARVB, PTK2B.
- Found in complexes with one another: ACTBL2, ACTN2, COL17A1, FLNB, ITGA5, ITGB1, LAMB4, LIMS2, PARVB, PTK2B.
- Found in complexes with one another: ACTBL2, ACTN2, COL1A1, FLNB, ITGA6, ITGB2, LAMC1, LIMS2, PARVB, PTK2B.
- Found in complexes with one another: ACTBL2, ACTN2, COL1A2, FLNB, ITGA7, ITGB2, LAMC3, LIMS2, PARVB, PTK2B.
- Found in complexes with one another: ACTBL2, ACTN2, COL20A1, FLNB, ITGA9, ITGB2, LIMS2, NTN4, PARVB, PTK2B.
- Found in complexes with one another: ACTBL2, ACTN2, COL27A1, FLNB, ITGAD, ITGB2, LAMA1, LIMS2, PARVB, PTK2B [PMID 12297042, 14681455, 19693543].
- Found in complexes with one another: ACTBL2, ACTN2, COL2A1, FLNB, ITGAE, ITGB2, LAMA2, LIMS2, PARVB, PTK2B.
- Found in complexes with one another: ACTBL2, ACTN2, COL3A1, FLNB, ITGAL, ITGB2, LAMA2, LIMS2, PARVB, PTK2B [PMID 12297042, 14681455, 19693543].
- Found in complexes with one another: ACTBL2, ACTN2, COL4A1, FLNB, ITGAM, ITGB2, LAMA2, LIMS2, PARVB, PTK2B [PMID 8871662, 12297042, 14681455, 19693543].
- Found in complexes with one another: ACTBL2, ACTN2, COL4A2, FLNB, ITGAV, ITGB2, LAMA2, LIMS2, PARVB, PTK2B [PMID 11683411].
- Found in complexes with one another: ACTBL2, ACTN2, COL4A3, FLNB, ITGAX, ITGB2, LAMA2, LIMS2, PARVB, PTK2B [PMID 12297042, 14681455, 19693543].
- Found in complexes with one another: ACTBL2, ACTN2, COL4A4, DMBT1, FLNB, ITGB2, LAMA2, LIMS2, PARVB, PTK2B.
- Found in complexes with one another: ACTBL2, ACTN2, COL4A5, FLNB, ITGA1, ITGB2, LAMA2, LIMS2, PARVB, PTK2B.
- Found in complexes with one another: ACTBL2, ACTN2, COL4A6, FLNB, ITGA1, ITGB2, LAMA2, LIMS2, PARVB, PTK2B.
- Found in complexes with one another: ACTBL2, ACTN2, COL5A1, FLNB, ITGA1, ITGB2, LAMA2, LIMS2, PARVB, PTK2B.
- Found in complexes with one another: ACTBL2, ACTN2, COL5A2, FLNB, ITGA1, ITGB2, LAMA2, LIMS2, PARVB, PTK2B.
- Found in complexes with one another: ACTBL2, ACTN2, COL5A3, FLNB, ITGA1, ITGB2, LAMA2, LIMS2, PARVB, PTK2B.
- Found in complexes with one another: ACTBL2, ACTN2, COL6A1, FLNB, ITGA1, ITGB2, LAMA2, LIMS2, PARVB, PTK2B.
- Found in complexes with one another: ACTBL2, ACTN2, COL6A2, FLNB, ITGA1, ITGB2, LAMA2, LIMS2, PARVB, PTK2B.
- Found in complexes with one another: ACTBL2, ACTN2, COL6A3, FLNB, ITGA1, ITGB2, LAMA2, LIMS2, PARVB, PTK2B [PMID 8387021].
- Found in complexes with one another: ACTBL2, ACTN2, COL8A1, FLNB, ITGA1, ITGB2, LAMA2, LIMS2, PARVB, PTK2B.
- Found in complexes with one another: ACTBL2, ACTN2, COL8A2, FLNB, ITGA1, ITGB2, LAMA2, LIMS2, PARVB, PTK2B.
- Found in complexes with one another: ACTBL2, ACTN2, COL9A1, FLNB, ITGA1, ITGB2, LAMA2, LIMS2, PARVB, PTK2B.
- Found in complexes with one another: ACTBL2, ACTN2, COL9A2, FLNB, ITGA1, ITGB2, LAMA2, LIMS2, PARVB, PTK2B.
- Found in complexes with one another: ACTBL2, ACTN2, COL9A3, FLNB, ITGA1, ITGB2, LAMA2, LIMS2, PARVB, PTK2B.
- Found in complexes with one another: PTK2B, SOS1.
- Found in complexes with one another: PTK2B, SOS2.
- Found in complexes with one another: ACTBL2, ACTN2, COL11A1, FLNA, ITGA1, ITGB2, LAMA2, LIMS2, PARVB.
- Found in complexes with one another: ACTBL2, ACTN2, COL10A1, FLNB, ITGA1, ITGB2, LAMA2, LIMS2, PARVB.
- Found in complexes with one another: ACTBL2, ACTN2, COL11A1, ITGA1, ITGB2, LAMA2, LIMS1, PARVB.
- Found in complexes with one another: ACTG1, ACTN4, COL11A2, ITGA10, ITGB4, LAMA3, LIMS2, PARVB.
- Found in complexes with one another: ACTBL2, ACTN2, COL11A1, ITGA1, ITGB2, LAMA2, PARVA.
- Found in complexes with one another: ACTBL2, ACTN2, COL12A1, ITGA11, ITGB5, LAMA4, PARVB.
- Found in complexes with one another: ACTB, ACTN2, COL11A1, ITGA1, ITGB2, LAMA2 [PMID 11707406].
- Found in complexes with one another: ACTB, ACTN4, COL11A2, ITGA10, ITGB4, LAMA3 [PMID 11707406].
- Found in complexes with one another: ACTBL2, ACTN4, COL11A2, ITGA10, ITGB4, LAMA3.
- Found in complexes with one another: ACTBL2, ACTN2, COL13A1, ITGA2, ITGB6, LAMA5.
- Found in complexes with one another: ACTG1, ACTN1, COL10A1, DMBT1, ITGB1, LAMA1.
- Found in complexes with one another: ACTG1, ACTN2, COL11A1, ITGA1, ITGB2, LAMA2.
- Found in complexes with one another: ACTG1, ACTN4, COL12A1, ITGA11, ITGB5, LAMA4.
- Found in complexes with one another: ACTG1, ACTN4, COL13A1, ITGA2, ITGB6, LAMA5.
- Found in complexes with one another: ACTG1, ACTN2, COL14A1, ITGA2B, ITGB7, LAMB1.
- Found in complexes with one another: ACTG1, ACTN4, COL15A1, ITGA3, ITGB8, LAMB2.
- Found in complexes with one another: ACTG1, ACTN4, COL16A1, ITGA4, ITGBL1, LAMB3.
- Found in complexes with one another: ACTG1, ACTN4, COL17A1, ITGA5, ITGB1, LAMB4.
- Found in complexes with one another: ACTG1, ACTN4, COL1A1, ITGA6, ITGB2, LAMC1 [PMID 11707406].
- Found in complexes with one another: ACTG1, ACTN4, COL1A2, ITGA7, ITGB4, LAMC3.
- Found in complexes with one another: ACTG1, ACTN4, COL20A1, ITGA9, ITGB4, NTN4.
- Found in complexes with one another: ACTG1, ACTN4, COL27A1, ITGAD, ITGB4, LAMA1.
- Found in complexes with one another: ACTG1, ACTN4, COL2A1, ITGAE, ITGB4, LAMA2.
- Found in complexes with one another: ACTG1, ACTN4, COL3A1, ITGAL, ITGB4, LAMA3.
- Found in complexes with one another: ACTG1, ACTN4, COL4A1, ITGAM, ITGB4, LAMA3.
- Found in complexes with one another: ACTG1, ACTN4, COL4A2, ITGAV, ITGB4, LAMA3.
- Found in complexes with one another: ACTG1, ACTN4, COL4A3, ITGAX, ITGB4, LAMA3.
- Found in complexes with one another: ACTG1, ACTN4, COL4A4, DMBT1, ITGB4, LAMA3.
- Found in complexes with one another: ACTG1, ACTN4, COL4A5, ITGA1, ITGB4, LAMA3.
- Found in complexes with one another: ACTG1, ACTN4, COL4A6, ITGA10, ITGB4, LAMA3.
- Found in complexes with one another: ACTG1, ACTN4, COL5A1, ITGA10, ITGB4, LAMA3.
- Found in complexes with one another: ACTG1, ACTN4, COL5A2, ITGA10, ITGB4, LAMA3.
- Found in complexes with one another: ACTG1, ACTN4, COL5A3, ITGA10, ITGB4, LAMA3.
- Found in complexes with one another: ACTG1, ACTN4, COL6A1, ITGA10, ITGB4, LAMA3.
- Found in complexes with one another: ACTG1, ACTN4, COL6A2, ITGA10, ITGB4, LAMA3.
- Found in complexes with one another: ACTG1, ACTN4, COL6A3, ITGA10, ITGB4, LAMA3.
- Found in complexes with one another: ACTG1, ACTN4, COL8A1, ITGA10, ITGB4, LAMA3.
- Found in complexes with one another: ACTG1, ACTN4, COL8A2, ITGA10, ITGB4, LAMA3.
- Found in complexes with one another: ACTG1, ACTN4, COL9A1, ITGA10, ITGB4, LAMA3.
- Found in complexes with one another: ACTG1, ACTN4, COL9A2, ITGA10, ITGB4, LAMA3.
- Found in complexes with one another: ACTG1, ACTN4, COL9A3, ITGA10, ITGB4, LAMA3.
- Found in complexes with one another: ACTN1, COL11A1, ITGA1, ITGB2, LAMA2.
- Found in complexes with one another: ACTN1, COL11A2, ITGA10, ITGB4, LAMA3.
- Found in complexes with one another: ACTN2, COL11A2, ITGA10, ITGB4, LAMA3.
- Found in complexes with one another: ACTN4, COL10A1, ITGA2B, ITGB7, LAMB1.
- Found in complexes with one another: ACTN4, COL11A1, DMBT1, ITGB1, LAMA1.
- Found in complexes with one another: ACTN4, COL14A1, DMBT1, ITGB1, LAMA1.
- Found in complexes with one another: CAV1, COL11A2, FYN, ITGA1, ITGB1, LAMA2 [PMID 8387021, 12297042, 14681455, 15592458, 19693543].

Genes (163): ACTB, ACTBL2, ACTG1, ACTN1, ACTN2, ACTN4, ARAF, ARF1, ARF6, ARFGAP1, ARHGAP10, ARHGAP26, ARL1, ARPC1A, ARPC1B, ARPC2, ARPC3, ARPC5, ARPC5L, ASAP1, BCAR1, BRAF, CAV1, COL10A1, COL11A1, COL11A2, COL12A1, COL13A1, COL14A1, COL15A1, COL16A1, COL17A1, COL1A1, COL1A2, COL20A1, COL27A1, COL2A1, COL3A1, COL4A1, COL4A2, COL4A3, COL4A4, COL4A5, COL4A6, COL5A1, COL5A2, COL5A3, COL6A1, COL6A2, COL6A3, COL8A1, COL8A2, COL9A1, COL9A2, COL9A3, CRK, CRKL, CSK, DMBT1, DNAJC27, DOCK1, ELMO1, ELMO2, FLNA, FLNB, FN1, FYN, HRAS, ILK, ITGA1, ITGA10, ITGA11, ITGA2, ITGA2B, ITGA3, ITGA4, ITGA5, ITGA6, ITGA7, ITGA8, ITGA9, ITGAD, ITGAE, ITGAL, ITGAM, ITGAV, ITGAX, ITGB1, ITGB2, ITGB4, ITGB5, ITGB6, ITGB7, ITGB8, ITGBL1, LAMA1, LAMA2, LAMA3, LAMA4, LAMA5, LAMB1, LAMB2, LAMB3, LAMB4, LAMC1, LAMC3, LIMS1, LIMS2, MAP2K1, MAP2K2, MAP2K3, MAP2K4, MAP3K2, MAP3K3, MAP3K4, MAP3K5, MAPK10, MAPK13, MAPK3, MAPK6, MAPK8, MAPK9, NRAS, NTN4, PARVA, PARVB, PIK3C2A, PIK3C2B, PIK3C3, PIK3CA, PIK3CB, PIK3CD, PIK3CG, PIK3R1, PIK3R2, PIK3R3, PTK2, PTK2B, PTPN12, PXN, RAC1, RAC2, RAF1, RAP1A, RAP1B, RAP2A, RAP2B, RAP2C, RAPGEF1, RHOA, RHOB, RHOC, RND1, RND2, RND3, RRAS, SHC1, SOS1, SOS2, SRC, TLN1, VASP, VCL
Small molecules (1): 1-phosphatidyl-1D-myo-inositol 4,5-bisphosphate

Pathway: Integrin signalling pathway